Caption: Schematic diagram of possible signaling pathways involved in cer-induced IKir inhibition.
Paper: Ceramide Inhibits Inwardly Rectifying K+ Currents via a Ras- and Raf-1-Dependent Pathway in Cultured Oligodendrocytes. Hideki Hida, et al. J Neurosci. 1998 Nov 1;18(21):8712-8719. PMC6793552, Fig. 7
Pathway figure: Possible signaling pathways involved in cer-induced IKir inhibition
